PABIR2 (PABIR family member 2)
Homo sapiens, PhosphoSitePlus regulatory sites

Protein type: Unknown function
UniProt: Q7Z309

Modified sites with a known effect (1):
- S25 phosphorylation: GTLRRSSsAPLIHGL | function: phosphorylation | note: regulates SGK1 phosphorylation | PMID 37343701
